Reaction: ATP + N-Hexadecanoyl-D-erythro-sphingosine <-> ADP + N-Hexadecanoylsphingosine 1-Phosphate (SABIO-RK)
Rhea Reaction: 46343

Homo sapiens: ceramide kinase (EC 2.7.1.138), AGK (Q53H12). Source: Further characterization of mammalian ceramide kinase: substrate delivery and (stereo)specificity, tissue distribution, and subcellular localization studies (PMID 16269826).
  N-Hexadecanoyl-D-erythro-sphingosine + ATP => N-Hexadecanoylsphingosine 1-Phosphate + ADP; cofactor Mg2+; recombinant; pH 7.2, 37 °C; Km(N-Hexadecanoyl-D-erythro-sphingosine) 3e-05 M, Vmax 5.833e-07 mol s^-1 g^-1, concentration(ATP) 0.005 M, concentration(Mg2+) 0.003 M, concentration(N-Hexadecanoyl-D-erythro-sphingosine) 0 to 0.0008 M